Complex: ATG2B-TRAPPC11-WDR45 complex
Species: Homo sapiens
Database: CORUM
Functions: lysosomal protein catabolic process
Cell line: HeLa cells
Purification: coimmunoprecipitation
Reference: PMID 30843302

Subunits (3):
- WDR45 (WD repeat domain 45): WD repeat domain phosphoinositide-interacting protein 4
- TRAPPC11 (trafficking protein particle complex subunit 11): Trafficking protein particle complex subunit 11
- ATG2B (autophagy related 2B): Autophagy-related protein 2 homolog B
